# 4-hydroxyphenylacetate degradation (3-HYDROXYPHENYLACETATE-DEGRADATION-PWY)

Organism: Pseudomonas aeruginosa PAO1
Source: PAMDB

## Reactions of these enzymes among the pathway's metabolites
1. 5-carboxymethyl-2-hydroxymuconate => 5-carboxy-2-oxohept-3-enedioate; enzyme: 5-carboxymethyl-2-hydroxymuconate isomerase (hpcD)

## Proteins
homoprotocatechuate 2,3-dioxygenase 3,4-dihydroxyphenylacetate 2,3-dioxygenase (HPC dioxygenase) (hpcB, PA4124); 5-carboxy-2-hydroxymuconate semialdehyde dehydrogenase (hpcC, PA4123); 5-carboxymethyl-2-hydroxymuconate isomerase (hpcD, PA4125)

## Metabolites
Hydrogen ion; FAD; Water; NADH; NADPH; NAD+; Oxygen; NADP+; FADH2; Carbon dioxide; pyruvate; succinate; succinate semialdehyde; 2-keto-4-hydroxypimelate; 2-hydroxyhepta-2,4-dienedioate; 5-carboxy-2-oxohept-3-enedioate; 4-hydroxyphenylacetate; 3,4-dihydroxyphenylacetate; 5-carboxymethyl-2-hydroxymuconate; 2-hydroxy-5-carboxymethylmuconate semialdehyde